Organism: Homo sapiens

Regulation collected from pathway and interaction resources:
1. Signalling regulators without a cited paper, each activates [this gene product]: FOS, JUN, JUND [Wang]
2. FOSB+JUN complex induces transcription of [this gene product] [DoRothEA-A, ExTRI, GEREDB, NTNU.Curated, TRRUST; PMID 1491720, 1719551, 1828294, 2512642, 7477937, 7568884, 7894225, 7935470, 8007991, 8346209, 8381898, 8632147, 8884985, 9147818]
3. FOSB+JUNB complex induces transcription of [this gene product] [DoRothEA-A, ExTRI, GEREDB, NTNU.Curated, TRRUST; PMID 1491720, 1719551, 1828294, 2512642, 7477937, 7568884, 7894225, 7935470, 8007991, 8346209, 8381898, 8632147, 8884985, 9147818]
4. FOSB+JUND complex induces transcription of [this gene product] [DoRothEA-A, ExTRI, GEREDB, NTNU.Curated, TRRUST; PMID 1491720, 1719551, 1828294, 2512642, 7477937, 7568884, 7894225, 7935470, 8007991, 8346209, 8381898, 8632147, 8884985, 9147818]
5. FOSL1+JUN complex induces transcription of [this gene product] [DoRothEA-A, ExTRI, GEREDB, NTNU.Curated, TRRUST; PMID 1491720, 1719551, 1828294, 2512642, 7477937, 7568884, 7894225, 7935470, 8007991, 8346209, 8381898, 8632147, 8884985, 9147818]
6. FOSL1+JUNB complex induces transcription of [this gene product] [DoRothEA-A, ExTRI, GEREDB, NTNU.Curated, TRRUST; PMID 1491720, 1719551, 1828294, 2512642, 7477937, 7568884, 7894225, 7935470, 8007991, 8346209, 8381898, 8632147, 8884985, 9147818]
7. FOSL1+JUND complex induces transcription of [this gene product] [DoRothEA-A, ExTRI, GEREDB, NTNU.Curated, TRRUST; PMID 1491720, 1719551, 1828294, 2512642, 7477937, 7568884, 7894225, 7935470, 8007991, 8346209, 8381898, 8632147, 8884985, 9147818]
8. FOSL2+JUN complex induces transcription of [this gene product] [DoRothEA-A, ExTRI, GEREDB, NTNU.Curated, TRRUST; PMID 1491720, 1719551, 1828294, 2512642, 7477937, 7568884, 7894225, 7935470, 8007991, 8346209, 8381898, 8632147, 8884985, 9147818]
9. FOSL2+JUNB complex induces transcription of [this gene product] [DoRothEA-A, ExTRI, GEREDB, NTNU.Curated, TRRUST; PMID 1491720, 1719551, 1828294, 2512642, 7477937, 7568884, 7894225, 7935470, 8007991, 8346209, 8381898, 8632147, 8884985, 9147818]
10. FOSL2+JUND complex induces transcription of [this gene product] [DoRothEA-A, ExTRI, GEREDB, NTNU.Curated, TRRUST; PMID 1491720, 1719551, 1828294, 2512642, 7477937, 7568884, 7894225, 7935470, 8007991, 8346209, 8381898, 8632147, 8884985, 9147818]
11. FOS+JUN complex induces transcription of [this gene product] [DoRothEA-A, ExTRI, GEREDB, NTNU.Curated, TRRUST; PMID 1491720, 1719551, 1828294, 2512642, 7477937, 7568884, 7894225, 7935470, 8007991, 8346209, 8381898, 8632147, 8884985, 9147818]
12. FOS+JUNB complex induces transcription of [this gene product] [DoRothEA-A, ExTRI, GEREDB, NTNU.Curated, TRRUST; PMID 1491720, 1719551, 1828294, 2512642, 7477937, 7568884, 7894225, 7935470, 8007991, 8346209, 8381898, 8632147, 8884985, 9147818]
13. FOS+JUND complex induces transcription of [this gene product] [DoRothEA-A, ExTRI, GEREDB, NTNU.Curated, TRRUST; PMID 1491720, 1719551, 1828294, 2512642, 7477937, 7568884, 7894225, 7935470, 8007991, 8346209, 8381898, 8632147, 8884985, 9147818]
14. JUN complex induces transcription of [this gene product] [DoRothEA-A, ExTRI, GEREDB, NTNU.Curated, TRRUST; PMID 1491720, 1719551, 1828294, 2512642, 7477937, 7568884, 7894225, 7935470, 8007991, 8346209, 8381898, 8632147, 8884985, 9147818]
15. JUNB complex induces transcription of [this gene product] [DoRothEA-A, ExTRI, GEREDB, NTNU.Curated, TRRUST; PMID 1491720, 1719551, 1828294, 2512642, 7477937, 7568884, 7894225, 7935470, 8007991, 8346209, 8381898, 8632147, 8884985, 9147818]
16. JUNB+JUND complex induces transcription of [this gene product] [DoRothEA-A, ExTRI, GEREDB, NTNU.Curated, TRRUST; PMID 1491720, 1719551, 1828294, 2512642, 7477937, 7568884, 7894225, 7935470, 8007991, 8346209, 8381898, 8632147, 8884985, 9147818]
17. JUND complex induces transcription of [this gene product] [DoRothEA-A, ExTRI, GEREDB, NTNU.Curated, TRRUST; PMID 1491720, 1719551, 1828294, 2512642, 7477937, 7568884, 7894225, 7935470, 8007991, 8346209, 8381898, 8632147, 8884985, 9147818]
18. JUN+JUNB complex induces transcription of [this gene product] [DoRothEA-A, ExTRI, GEREDB, NTNU.Curated, TRRUST; PMID 1491720, 1719551, 1828294, 2512642, 7477937, 7568884, 7894225, 7935470, 8007991, 8346209, 8381898, 8632147, 8884985, 9147818]
19. JUN+JUND complex induces transcription of [this gene product] [DoRothEA-A, ExTRI, GEREDB, NTNU.Curated, TRRUST; PMID 1491720, 1719551, 1828294, 2512642, 7477937, 7568884, 7894225, 7935470, 8007991, 8346209, 8381898, 8632147, 8884985, 9147818]
20. FOS (Protein c-Fos) induces transcription of [this gene product] [DoRothEA-A, ExTRI, GEREDB, NTNU.Curated, PAZAR, RegNetwork, TRED, DoRothEA confidence A; PMID 1828294, 2512642, 7477937, 7568884, 7894225, 8346209, 8632147, 9147818]
21. JUN (Transcription factor Jun) induces transcription of [this gene product] [ExTRI, GEREDB, NFIRegulomeDB, RegNetwork, TRED, TRRUST, DoRothEA confidence A; PMID 1491720, 2512642, 7477937, 7935470, 8632147, 8931456, 9147818]
22. ESR2 (Estrogen receptor beta) induces transcription of [this gene product] [GEREDB, HTRI, HTRIdb, DoRothEA confidence D; PMID 11578528, 17936613, 20034404]
23. ATF3 (Cyclic AMP-dependent transcription factor ATF-3) induces transcription of [this gene product] [ExTRI, GEREDB, TRRUST, DoRothEA confidence D; PMID 7935470, 8152431]
24. CREB1 (Cyclic AMP-responsive element-binding protein 1) induces transcription of [this gene product] [ExTRI, GEREDB, NTNU.Curated, RegNetwork, TRED, DoRothEA confidence D; PMID 8170480]
25. FOSB (Protein FosB) induces transcription of [this gene product] [ExTRI, NTNU.Curated; PMID 8381898]
26. IRF2BPL (Probable E3 ubiquitin-protein ligase IRF2BPL) represses transcription of [this gene product] [GOA, SIGNOR; PMID 17627301]
27. NR3C1 (Glucocorticoid receptor) represses transcription of [this gene product] [ExTRI, GEREDB, NTNU.Curated; PMID 7755638]
28. REST (RE1-silencing transcription factor) represses transcription of [this gene product] [ENCODE-proximal, SIGNOR, TRRUST, DoRothEA confidence D; PMID 21832040]
29. TFAP2A (Transcription factor AP-2-alpha) induces transcription of [this gene product] [DoRothEA-A, NFIRegulomeDB, PAZAR, RegNetwork, TRED, DoRothEA confidence A; PMID 1321139]
30. TFAP4 (Transcription factor AP-4) induces transcription of [this gene product] [DoRothEA-A, NFIRegulomeDB, PAZAR, DoRothEA confidence A; PMID 1828294]
31. Transcription factors without a cited paper, each regulates transcription of [this gene product]: NR2F2 [TFe, DoRothEA confidence A]
32. hsa-miR-506 targets the mRNA of [this gene product] [miRTarBase; PMID 34062009]

Intercellular roles and location: extracellular, intracellular, ligand, secreted

Target: PENK
Identifier: P01210
Protein name: Proenkephalin-A